cobimetinib
Rattus norvegicus, Comparative Toxicogenomics Database, MeSH C574276

Cobimetinib results in increased secretion of protein:
- Gpt (PMID 29655783)

Effects on cell and tissue processes:
- cobimetinib results in increased activation of cysteine-type endopeptidase activity involved in apoptotic process, in Hepatocytes, Cells, Cultured (PMID 29655783)
- cobimetinib results in decreased ATP biosynthetic process, in Hepatocytes, Cells, Cultured (PMID 29655783)
